Pathway figure: Putative schematic diagram illustrating fliC-triggered immune and metabolic dysregulation through Tlr5 signaling
Paper: fliC Mediates Pseudomonas plecoglossicida’s Hijack of Inflammatory Immunity and Glucose Metabolism in the Large Yellow Croaker. Xizhi Peng, et al. Antioxidants (Basel). 2025 Oct;14(10). PMC12561762, F6
Possible Homo sapiens genes, matched automatically to the figure's text: C3, TLR5, PCK1, CAT, SOD1, GCLC, ACOX1, CPT1A, PPARA, SIRT1

Caption: Putative schematic diagram illustrating fliC-triggered immune and metabolic dysregulation through Tlr5 signaling. The “↑” denotes upregulation of genes or proteins. while the cross symbol denotes the halting of synthesis. The “×” indicates down regulation of genes or proteins. The “⭙” indicates the metabolic pathway is blocked
